Regulon: PdxR2 regulon
Organism: Bordetella bronchiseptica RB50
Source: RegPrecise 3
Regulator type: Transcription factor
Size: 3 genes in 2 operons
Method: comparative genomics reconstruction; positions are relative to the first gene's start codon
Biological process: Pyridoxine/pyridoxal homeostasis
Effector: Pyridoxal-5-phosphate
Regulator family: GntR/MocR
Regulator locus tag: BB2872
Regulog: PdxR2 - Alcaligenaceae

Regulated operons:
Operon pdxR2
  Site: TTTGTCCTATGACAAA at -37 (score 6)
  pdxR2 (BB2872): Predicted transcriptional regulator of pyridoxine metabolism, GntR/MocR family
Operon COG0325-pdxK
  Site: TTTGTCATAGGACAAA at -38 (score 6)
  COG0325 (BB2871): Predicted pyridoxal phosphate-dependent enzyme, YBL036C type
  pdxK (BB2870): Pyridoxal kinase (EC 2.7.1.35)
